Acetylcysteine
Cricetulus griseus, Comparative Toxicogenomics Database, MeSH D000111

Acetylcysteine results in decreased expression of protein:
- SOD2 (PMID 19291423)

Interactions in context:
- Acetylcysteine inhibits the reaction [Thiram results in decreased activity of CAT protein] (PMID 17728093)
- Acetylcysteine inhibits the reaction [beauvericin results in decreased activity of GSR protein] (PMID 24613870)
- Acetylcysteine inhibits the reaction [Asbestos, Crocidolite results in increased activity of NFKB1 protein] (PMID 7667311)
- Acetylcysteine inhibits the reaction [Asbestos, Crocidolite results in increased activity of RELA protein] (PMID 7667311)
- Acetylcysteine inhibits the reaction [Thiram results in increased activity of SOD1 protein] (PMID 17728093)
- [Thiram co-treated with Acetylcysteine] results in decreased activity of SOD2 protein (PMID 17728093)

Effects on cell and tissue processes:
- Acetylcysteine inhibits the reaction [beauvericin results in decreased cell population proliferation], in Ovary, Cell Line (PMID 24613870)
- Acetylcysteine results in decreased cellular response to paraquat, in CHO Cells (PMID 29289706)
- Acetylcysteine inhibits the reaction [Paraquat results in increased DNA modification], in CHO Cells (PMID 29289706)
- Acetylcysteine results in increased glutathione biosynthetic process, in Ovary, Cell Line (PMID 24613870)
- beauvericin inhibits the reaction [Acetylcysteine results in increased glutathione biosynthetic process], in Ovary, Cell Line (PMID 24613870)
- Acetylcysteine inhibits the reaction [beauvericin results in increased glutathione peroxidase activity], in Ovary, Cell Line (PMID 24613870)
- Acetylcysteine inhibits the reaction [beauvericin results in increased glutathione transferase activity], in Ovary, Cell Line (PMID 24613870)
- Acetylcysteine inhibits the reaction [Hydrogen Peroxide affects positive regulation of protein kinase activity], in Fibroblasts, Cell Line (PMID 7851416)
